TLR signalling pathways regulating p38A MAPK activation
TLR and TNF-R1 activation of the MKK3/MKK6–p38α axis in macrophages is mediated by TPL-2 kinase. Michael J. Pattison, et al. Biochem J. 2016 Sep 15;473(18):2845-2861. PMC5095906, F8

Schematic diagram of p38α activation pathway activated in innate immune responses.
